Organism: Homo sapiens
Source: Cellinker, functional category of intercellular communication

Members (98):
1. ACAN, BCAM, CALR, CATSPER1, CD151, CD36, CD44, CD47, CD93, CLDN2, CNTFR, CNTN1, COL13A1, COL18A1, COL1A1, COL1A2, COL2A1, DAG1, DDR1, DDR2, EGFR, ENG, EPHB2, ERBB4, F2R, FGFR1, FN1, FZD1, FZD10, FZD3, FZD4, FZD5, FZD6, FZD7, GP1BA, GP1BB, GP5, GP9, ITGA1, ITGA2, ITGA2B, ITGA4, ITGA5, ITGA6, ITGA7, ITGA9, ITGAV, ITGB1, ITGB3, ITGB5
2. ITGB6, KDR, LAIR1, LDLR, LINGO1, LRP1, LRP2, LRP4, LRP5, LRP8, MAG, MERTK, MPL, MUSK, NOTCH1, NOTCH3, NT5E, PDGFRB, PHEX, PLAUR, PLSCR4, PTPRB, PTPRC, PTPRF, PTPRS, PVR, ROR2, RPSA, SCARF1, SDC1, SDC2, SDC3, SDC4, SELP, SELPLG, TLR2, TLR3, TLR4, TLR6, TMPRSS6, TNC, TNFRSF10A, TNFRSF11B, TNR, TSHR, VCAM1, VCAN, VLDLR

Category: matrix adhesion